Transcription factor: SALL4 (spalt like transcription factor 4)
Species: Homo sapiens
Database: CollecTRI
Content: signed transcription factor to target gene interactions collected from curated and text-mined resources

Activated targets (16):
- ABCA3 (ATP binding cassette subfamily A member 3): DoRothEA-A, ExTRI, HTRI, NTNU curated, SIGNOR, TRRUST; PMID 21526180, 23432194
- ABCG2 (ATP binding cassette subfamily G member 2 (JR blood group)): ExTRI, NTNU curated, SIGNOR; PMID 21526180
- BMI1 (BMI1 proto-oncogene, polycomb ring finger): ExTRI, GEREDB, NTNU curated; PMID 17557835
- CECR2 (CECR2 histone acetyl-lysine reader): SIGNOR; PMID 33144328
- EPCAM (epithelial cell adhesion molecule): ExTRI, NTNU curated; PMID 23175232
- HOXA9 (homeobox A9): ExTRI, NTNU curated, Pavlidis2021, SIGNOR, TRRUST; PMID 22934838, 24051379
- KIT (KIT proto-oncogene, receptor tyrosine kinase): ExTRI, NTNU curated; PMID 22385656
- KRT19 (keratin 19): ExTRI, NTNU curated; PMID 23175232
- NANOG (Nanog homeobox): SIGNOR; PMID 16840789
- POU5F1 (POU class 5 homeobox 1): ExTRI, NTNU curated, Pavlidis2021, TRRUST; PMID 16980957, 19060217, 20505821
- RUNX1 (RUNX family transcription factor 1): Pavlidis2021; PMID 22934838
- SALL4 (spalt like transcription factor 4): NTNU curated, TRRUST (sign from the factor's usual mode); PMID 20505821, 22128185
- SOX17 (SRY-box transcription factor 17): Pavlidis2021; PMID 25851587
- SOX2 (SRY-box transcription factor 2): Pavlidis2021 (sign from the factor's usual mode); PMID 25851587
- TNF (tumor necrosis factor): CytReg (sign from the factor's usual mode); PMID 18487508
- ZEB1 (zinc finger E-box binding homeobox 1): SIGNOR, TRRUST; PMID 23954296

Repressed targets (5):
- CDH1 (cadherin 1): SIGNOR, TRRUST; PMID 23954296
- LTA (lymphotoxin alpha): CytReg; PMID 18487508
- PTEN (phosphatase and tensin homolog): ExTRI, NTNU curated, Pavlidis2021, SIGNOR, TRRUST; PMID 19440552, 22934838, 23287862
- SALL1 (spalt like transcription factor 1): GEREDB, SIGNOR; PMID 19440552, 20505821
- SALL3 (spalt like transcription factor 3): GEREDB; PMID 20505821
